Organism: Homo sapiens
Source: GPCRdb, subfamily

Members (27):
1. OR52A1, OR52A5, OR52B2, OR52B4, OR52B6, OR52D1, OR52E1, OR52E2, OR52E4, OR52E5, OR52E6, OR52E8, OR52H1, OR52I1, OR52I2, OR52J3, OR52K1, OR52K2, OR52L1, OR52M1, OR52N1, OR52N2, OR52N4, OR52N5, OR52P1, OR52R1, OR52W1

Category: Odorant family 52